Organism: Pseudomonas aeruginosa PAO1
Location: Cytoplasmic Membrane
General function: amino acid transmembrane transport, transport, transmembrane transport
Specific function: amino acid transmembrane transporter activity

Protein: probable amino acid permease (PA3597)